Polypeptide chain elongation in Sphingopyxis alaskensis (strain DSM 13593 / LMG 18877 / RB2256) (Sphingomonas alaskensis)

Class: Protein biosynthesis

Member: Elongation factor P, gene efp (Sala_1314), UniProt Q1GTJ4
  Location: Cytoplasm
  Function: Involved in peptide bond synthesis. Stimulates efficient translation and peptide-bond synthesis on native or reconstituted 70S ribosomes in vitro. Probably functions indirectly by altering the affinity of the ribosome for aminoacyl-tRNA, thus increasing their reactivity as acceptors for peptidyl transferase.
  Evidence for the pathway: by sequence model
